MECP2 (methyl-CpG binding protein 2)
Homo sapiens, TRRUST v2

Content: regulatory links found by sentence-based text mining and checked by hand

Repressed targets (6):
- IGFBP3 (insulin like growth factor binding protein 3): PMID 17278996
- TFF1 (trefoil factor 1): PMID 15870696
- CCND1 (cyclin D1): PMID 15870696
- ESR1 (estrogen receptor 1): PMID 15870696, 21655924, 23242655
- GAD1 (glutamate decarboxylase 1): PMID 19029285
- RELN (reelin): PMID 19029285

Targets, direction not stated (5):
- CDKL5 (cyclin dependent kinase like 5): PMID 16330482
- ALOX5 (arachidonate 5-lipoxygenase): PMID 19781662
- ABCB1 (ATP binding cassette subfamily B member 1): PMID 11865062
- MGMT (O-6-methylguanine-DNA methyltransferase): PMID 15657354
- DLX5 (distal-less homeobox 5): PMID 19195802
